EWSR1-FLI1 fusion to transcriptional repression
KEGG network element N00134, Homo sapiens
Type: Variant

Definition:
EWSR1-FLI1 =| (CDKN1A,TGFBR2,IGFBP3)

Steps:
1) EWSR1-FLI1 (FLI1*) represses expression of (CDKN1A,TGFBR2,IGFBP3).

Variants:
- 2313v1 (EWSR1-FLI1)  EWSR1-FLI1 fusion

Genes:
- FLI1; Fli-1 proto-oncogene, ETS transcription factor (GeneID 2313)
- CDKN1A; cyclin dependent kinase inhibitor 1A (GeneID 1026)
- TGFBR2; transforming growth factor beta receptor 2 (GeneID 7048)
- IGFBP3; insulin like growth factor binding protein 3 (GeneID 3486)

Network maps:
- Transcription (cancer) (nt06240)

Diseases:
- Ewing sarcoma (H00035)

References:
- Ordonez JL et al. Advances in Ewing's sarcoma research: where are we now and what lies ahead? Cancer Res 69:7140-50 (2009) doi:10.1158/0008-5472.CAN-08-4041
- Riggi N and Stamenkovic I. The Biology of Ewing sarcoma. Cancer Lett 254:1-10 (2007) doi:10.1016/j.canlet.2006.12.009
- Jedlicka P. Ewing Sarcoma, an enigmatic malignancy of likely progenitor cell origin, driven by transcription factor oncogenic fusions. Int J Clin Exp Pathol 3:338-47 (2010)
- Aman P. Fusion oncogenes in tumor development. Semin Cancer Biol 15:236-43 (2005) doi:10.1016/j.semcancer.2005.01.009
